MNXR170288: reaction in the MetaNetX namespace

Reaction: hexanoate (MNXM1653) + H(+) (MNXM1) + 1-octadecanoyl-sn-glycero-3-phosphocholine (MNXM734086) = 1-octadecanoyl-2-hexanoyl-sn-glycero-3-phosphocholine (MNXM448141) + H2O (WATER)
Mass and charge balanced.
Compounds:
- hexanoate (MNXM1653; chebi:17120), C6H11O2, charge -1, SMILES CCCCCC(=O)[O-]
- H(+) (MNXM1; mnx:PROTON), H, charge 1, SMILES [H+]
- 1-octadecanoyl-sn-glycero-3-phosphocholine (MNXM734086; chebi:73858), C26H54NO7P, charge 0, SMILES CCCCCCCCCCCCCCCCCC(=O)OC[C@@H](O)COP(=O)([O-])OCC[N+](C)(C)C
- 1-octadecanoyl-2-hexanoyl-sn-glycero-3-phosphocholine (MNXM448141; chebi:138212), C32H64NO8P, charge 0, SMILES CCCCCCCCCCCCCCCCCC(=O)OC[C@H](COP(=O)([O-])OCC[N+](C)(C)C)OC(=O)CCCCC
- H2O (WATER; mnx:WATER), H2O, charge 0, SMILES [H]O[H]

The same reaction in each source database:
- Rhea 54464: 1-octadecanoyl-2-hexanoyl-sn-glycero-3-phosphocholine + H2O = hexanoate + 1-octadecanoyl-sn-glycero-3-phosphocholine + H(+)
